A compound

Properties
  Formula: C24H42
  Exact mass: 330.3287
  Mol weight: 330.59

This compound is 5alpha-Cholane.
KEGG compound C19659
Also called: Allocholane

Cross-references
  PubChem: 135626127
